# high-mobility group nucleosome-binding domain-containing protein 4
KEGG ortholog K11302
Symbol: HMGN4

[Functional classification]
- KEGG Orthology (KO) > Brite Hierarchies > Protein families: genetic information processing > Chromosome and associated proteins
- Chromosome and associated proteins > Eukaryotic type > Nucleosome assembly factors > HMG (high mobility group) proteins

[Genes in model organisms]
- Homo sapiens (human): HMGN4

[References]
- Birger Y et al. HMGN4, a newly discovered nucleosome-binding protein encoded by an intronless gene. DNA Cell Biol 20:257-64 (2001) PMID:11410162
